Organism: Saccharomyces cerevisiae S288C
Source: CYC2008 curated catalogue

Subunits:
- BUD32
- CGI121
- GON7
- KAE1
- PCC1

Method: Affinity Capture-Western,Affinity Capture-MS
References: PMID 16564010

Complex: EKC/KEOPS protein complex